Pathway: dTTP biosynthesis
Organism: Staphylococcus aureus (strain bovine RF122 / ET3-1)

Class: Pyrimidine metabolism

Member: Thymidylate synthase, gene thyA (SAB1282c), UniProt Q2YY40, EC 2.1.1.45
  dUMP + (6R)-5,10-methylene-5,6,7,8-tetrahydrofolate = 7,8-dihydrofolate + dTMP [RHEA:12104]
  Location: Cytoplasm
  Evidence for the pathway: by sequence model
